protein-coupled estrogen receptor 1 (GPER) activation
Key event 2029, AOP-Wiki

Level of organisation: Molecular
Downstream events: Increased, Intracellular Calcium overload; Decreased, ERαβ heterodimers

Part of:
- G protein-coupled estrogen receptor 1 (GPER) signal pathway in the lipid metabolism disrupting effects (AOP 401, as molecular initiating event)
- Binding and activation of GPER leading to learning and memory impairments (AOP 535, as molecular initiating event)